Reaction: (E)-hept-2-enal + H(+) + NADPH = trans-2-Heptenol + NADP(+)
Mass and charge balanced.
Compounds:
- (E)-hept-2-enal (MNXM169273; chebi:143912), C7H12O, charge 0, SMILES CCCC/C=C/C=O
- H(+) (MNXM1; mnx:PROTON), H, charge 1, SMILES [H+]
- NADPH (MNXM738702; chebi:57783), C21H26N7O17P3, charge -4, SMILES NC(=O)C1=CN([C@@H]2O[C@H](COP(=O)([O-])OP(=O)([O-])OC[C@H]3O[C@@H](N4C=NC5=C4N=CN=C5N)[C@H](OP(=O)([O-])[O-])[C@@H]3O)[C@@H](O)[C@H]2O)C=CC1
- trans-2-Heptenol (MNXM169274; sabiorkM:28218), C7H14O, charge 0, SMILES CCCC/C=C/CO
- NADP(+) (MNXM5; chebi:58349), C21H25N7O17P3, charge -3, SMILES NC(=O)C1=CC=C[N+]([C@@H]2O[C@H](COP(=O)([O-])OP(=O)([O-])OC[C@H]3O[C@@H](N4C=NC5=C4N=CN=C5N)[C@H](OP(=O)([O-])[O-])[C@@H]3O)[C@@H](O)[C@H]2O)=C1

The same reaction in each source database:
- SABIO-RK: NADP+ + trans-2-Heptenol = H+ + NADPH + trans-2-Heptenal

Names: 8-hydroxygeraniol dehydrogenase
EC numbers: 1.1.1.324 (8-hydroxygeraniol dehydrogenase)
Source identifiers: SABIO-RK 12975
MetaNetX MNXR131645
